Relations of Homo sapiens SMURF1 in Comparative Toxicogenomics Database, through Pathway Commons
This database curates links between chemicals and genes. Its gene-to-gene pairs are inferred by rule, often only because both genes are linked to the same chemical, so the cited papers may not show a direct effect.

SMURF1 changes the state of RHOA [PMID 15761148]; RHOB; SMAD1 [PMID 8653785, 9136927, 10458166, 11016919, 11158580, 17289590].
SMURF1 has its expression controlled by TGFB1 [PMID 30165855].
SMURF1 has its state changed by FKBP1A [PMID 9215638, 9335507, 9346908, 9463378, 9679059, 9865696 and 11 more].
SMURF1 is affected by 17beta-estradiol [PMID 30165855]; 5-fluorouracil [PMID 16557594]; Aflatoxin B2 alpha [PMID 30157460]; Arsenic [PMID 25304211]; N(alpha)-methyl-L-tryptophan [PMID 31054353]; N-benzyloxycarbonyl-L-leucyl-L-leucyl-L-leucinal [PMID 30587574]; Resveratrol [PMID 23557933]; Selenium [PMID 19244175]; Silver [PMID 26014281]; Zinc deficiency [PMID 18593933]; aflatoxin B1 [PMID 30157460]; benzo[a]pyrene [PMID 27901495, 30157460]; benzo[a]pyrene diol epoxide I [PMID 19150397]; benzo[e]pyrene [PMID 30157460]; butanal [PMID 26079696]; cadmium dichloride [PMID 20061341, 25851441]; cyclosporin A [PMID 20106945, 25562108]; dicrotophos [PMID 28302478]; divanadium pentaoxide [PMID 17459161]; doxorubicin [PMID 29803840]; enzyme inhibitor [PMID 30587574]; formaldehyde [PMID 23649840]; genistein [PMID 22228119]; irinotecan [PMID 18927307]; methapyrilene [PMID 30157460].
SMURF1 is affected by paracetamol [PMID 29067470]; quercetin [PMID 21632981]; sodium arsenite [PMID 28589171]; tacrolimus hydrate [PMID 16720724].
SMURF1 is in a complex with ACVR1B; SMAD7 [PMID 11278251].